Pathway: adenosylcobalamin biosynthesis
Organism: Dehalococcoides mccartyi (strain ATCC BAA-2100 / JCM 16839 / KCTC 5957 / BAV1)

Class: Cofactor biosynthesis

Member: Cobyric acid synthase, gene cobQ (DehaBAV1_0820), UniProt A5FQW8
  Function: Catalyzes amidations at positions B, D, E, and G on adenosylcobyrinic A,C-diamide. NH(2) groups are provided by glutamine, and one molecule of ATP is hydrogenolyzed for each amidation.
  Evidence for the pathway: by sequence model
